Organism: Homo sapiens

Components:
1. SNW1 (SNW domain-containing protein 1, UniProt Q13573)
2. SNIP1 (Smad nuclear-interacting protein 1, UniProt Q8TAD8)
3. PNN (Pinin, UniProt Q9H307)
4. BCLAF1 (Bcl-2-associated transcription factor 1, UniProt Q9NYF8)
5. THRAP3 (Thyroid hormone receptor-associated protein 3, UniProt Q9Y2W1)

hu.MAP: huMAP3_08628.1
Evidence: physical interaction evidence used in manual assertion (ECO:0000353); intact:EBI-6430315
References: PMID 18794151

Complex: SNIP1/SkIP associated RNA-processing complex
Complex Portal accession: CPX-2653
Also called: SNARP complex

Role in RNA processing and transcription, potentially by controlling mRNA stability. Recruited to both the 3' end of the Cyclin D1 (P24385) gene and to Cyclin D1 RNA and plays a role in Cyclin D1 expression and thus cell proliferation..

Gene Ontology: sequence-specific DNA binding (GO:0043565); sequence-specific mRNA binding (GO:1990825); mRNA stabilization (GO:0048255); nucleus (GO:0005634)